Reaction catalysed:
- Hydrolysis of terminal, non-reducing (2->1)- and (2->6)-linked beta-D-fructofuranose residues in fructans

Swiss-Prot proteins (10 in 9 organisms):
- Arabidopsis thaliana (Mouse-ear cress): CWINV3 (Q67XZ3), CWINV6 (Q8W4S6)
- Aspergillus awamori (Black koji mold): inu1 (Q96TU3)
- Aspergillus ficuum: exoI (E1ABX2)
- Aspergillus niger: inuE (Q76HP6)
- Aspergillus niger (strain ATCC MYA-4892 / CBS 513.88 / FGSC A1513): inuE (A2R0E0)
- Bacillus subtilis (strain 168): sacC (P05656)
- Meyerozyma guilliermondii (Yeast) (Candida guilliermondii): A8W7I5
- Meyerozyma guilliermondii (strain ATCC 6260 / CBS 566 / DSM 6381 / JCM 1539 / NBRC 10279 / NRRL Y-324) (Yeast) (Candida guilliermondii): PGUG_02777 (A5DHM6)
- Streptococcus mutans serotype c (strain ATCC 700610 / UA159): fruA (Q03174)

This is EC 3.2.1.80, fructan beta-fructosidase.
Other names: exo-beta-D-fructosidase; fructanase
Class: Hydrolases (EC 3.-.-.-) > Glycosylases (EC 3.2.-.-) > Glycosidases, i.e. enzymes hydrolyzing O- and S-glycosyl compounds (EC 3.2.1.-)
Comments:
- Hydrolyzes inulin and levan, and also sucrose.
